lipid II isoglutaminyl synthase (glutamine-hydrolysing)
EC 6.3.5.13
Class: Ligases > Forming carbon-nitrogen bonds > Carbon-nitrogen ligases with glutamine as amido-N-donor
Systematic name: beta-D-GlcNAc-(1->4)-Mur2Ac(oyl-L-Ala-gamma-D-Glu-L-Lys-D-Ala-D-Ala)-diphospho-ditrans,octacis-undecaprenol:L-glutamine amidoligase (ADP-forming)
Also called: MurT/GatD; MurT/GatD complex

Reaction
ATP + beta-D-GlcNAc-(1->4)-Mur2Ac(oyl-L-Ala-gamma-D-Glu-L-Lys-D-Ala-D-Ala)-diphospho-ditrans,octacis-undecaprenol + L-glutamine + H2O = ADP + phosphate + beta-D-GlcNAc-(1->4)-MurNAc-L-Ala-D-isoglutaminyl-L-Lys-D-Ala-D-Ala-diphospho-ditrans,octacis-undecaprenol + L-glutamate (overall reaction)
(1a) L-glutamine + H2O = L-glutamate + NH3
(1b) ATP + beta-D-GlcNAc-(1->4)-Mur2Ac(oyl-L-Ala-gamma-D-Glu-L-Lys-D-Ala-D-Ala)-diphospho-ditrans,octacis-undecaprenol = ADP + beta-D-GlcNAc-(1->4)-MurNAc-L-Ala-gamma-D-O-P-Glu-L-Lys-D-Ala-D-Ala-diphospho-ditrans,octacis-undecaprenol
(1c) beta-D-GlcNAc-(1->4)-Mur2Ac(oyl-L-Ala-gamma-D-O-P-Glu-L-Lys-D-Ala-D-Ala)-diphospho-ditrans,octacis-undecaprenol + NH3 = beta-D-GlcNAc-(1->4)-MurNAc-L-Ala-D-isoglutaminyl-L-Lys-D-Ala-D-Ala-diphospho-ditrans,octacis-undecaprenol + phosphate

Reactions in KEGG
L-Glutamine + H2O <=> L-Glutamate + Ammonia (R00256)
ATP + Undecaprenyl-diphospho-N-acetylmuramoyl-(N-acetylglucosamine)-L-alanyl-gamma-D-glutamyl-L-lysyl-D-alanyl-D-alanine + Ammonia <=> ADP + Orthophosphate + Undecaprenyl-diphospho-N-acetylmuramoyl-(N-acetylglucosamine)-L-alanyl-D-isoglutaminyl-L-lysyl-D-alanyl-D-alanine (R05030)
ATP + Undecaprenyl-diphospho-N-acetylmuramoyl-(N-acetylglucosamine)-L-alanyl-gamma-D-glutamyl-L-lysyl-D-alanyl-D-alanine <=> ADP + beta-D-GlcNAc-(1->4)-Mur2Ac(oyl-L-Ala-gamma-D-O-P-Glu-L-Lys-D-Ala-D-Ala)-diphospho-ditrans,octacis-undecaprenol (R12330)
beta-D-GlcNAc-(1->4)-Mur2Ac(oyl-L-Ala-gamma-D-O-P-Glu-L-Lys-D-Ala-D-Ala)-diphospho-ditrans,octacis-undecaprenol + Ammonia <=> Undecaprenyl-diphospho-N-acetylmuramoyl-(N-acetylglucosamine)-L-alanyl-D-isoglutaminyl-L-lysyl-D-alanyl-D-alanine + Orthophosphate (R12331)

Substrates
ATP; beta-D-GlcNAc-(1->4)-Mur2Ac(oyl-L-Ala-gamma-D-Glu-L-Lys-D-Ala-D-Ala)-diphospho-ditrans,octacis-undecaprenol; L-glutamine; H2O; beta-D-GlcNAc-(1->4)-Mur2Ac(oyl-L-Ala-gamma-D-O-P-Glu-L-Lys-D-Ala-D-Ala)-diphospho-ditrans,octacis-undecaprenol; NH3

Products
ADP; phosphate; beta-D-GlcNAc-(1->4)-MurNAc-L-Ala-D-isoglutaminyl-L-Lys-D-Ala-D-Ala-diphospho-ditrans,octacis-undecaprenol; L-glutamate; NH3; beta-D-GlcNAc-(1->4)-MurNAc-L-Ala-gamma-D-O-P-Glu-L-Lys-D-Ala-D-Ala-diphospho-ditrans,octacis-undecaprenol

Pathways
Peptidoglycan biosynthesis (map00550)
Metabolic pathways (map01100)

Comment
The enzyme complex, found in Gram-positive bacteria, consists of two subunits. A glutaminase subunit (cf. EC 3.5.1.2, glutaminase) produces an ammonia molecule that is channeled to a ligase subunit, which adds it to the activated D-glutamate residue of lipid II, converting it to an isoglutamine residue.

Orthologs
lipid II isoglutaminyl synthase (glutamine-hydrolysing) (murT, K23393)
lipid II isoglutaminyl synthase (glutamine-hydrolysing) (gatD, K07009)

History
EC 6.3.5.13 created 2019

References
Munch D et al. Identification and in vitro analysis of the GatD/MurT enzyme-complex catalyzing lipid II amidation in Staphylococcus aureus. PLoS Pathog 8:e1002509 (2012) PMID:22291598
Noldeke ER et al. Structural basis of cell wall peptidoglycan amidation by the GatD/MurT complex of Staphylococcus aureus. Sci Rep 8:12953 (2018) PMID:30154570
Morlot C et al. Structure of the essential peptidoglycan amidotransferase MurT/GatD complex from  Streptococcus pneumoniae. Nat Commun 9:3180 (2018) PMID:30093673
